Toll-like receptor signaling pathway
Danio rerio pathway, WikiPathways WP1384
This pathway was inferred from Homo sapiens pathway WP75(r30264)] with a 56% conversion rate.
Classified as: Toll-like receptor signaling pathway; signaling pathway; signaling pathway pertinent to development

Toll-like receptors (TLRs) are a critical part of the innate immune response, and are expressed on macrophages and dendritic cells. TLRs are pattern-recognition receptors, and recognize molecules derived from microbes. Once activated, TLRs result in activation of innate immunity by inducing production of proinflammatory cytokines and upregulation of costimulatory molecules

Interactions:
- hsa:23533 hsa:5290 hsa:5291 hsa:5293 hsa:5294 hsa:5295 hsa:5296 hsa:8503 (LOC557176 (pik3r1), wu:fb92a07 (pik3cb), zgc:77033 (pik3cg), LOC100004036 (pik3r5), pik3cd, pik3r3 (pik3r3b), pik3r2, LOC561737 (pik3ca)) -> hsa:10000 hsa:207 hsa:208 (akt2, LOC560549 (akt3a), LOC792354) (dashed line; PPrel; indirect)
- hsa:10000 hsa:207 hsa:208 (akt2, LOC560549 (akt3a), LOC792354) -> hsa:4790 hsa:4791 hsa:5970 (NFKB1, rela, nfkb2) (dashed line; PPrel; indirect)
- tlr2 -> rac1 (rac1a) (PPrel; activation)
- tlr2 -> myd88
- rac1 (rac1a) -> LOC100004036 (pik3r5) (PPrel; activation)
- myd88 -> fadd (PPrel; activation)
- myd88 -> irak1
- fadd -> casp8 (PPrel; activation)
- casp8 -> Apoptosis (dashed line)
- Lipoprotein -> TLR1
- Lipoarabinomannan -> tlr1
- tlr2 -> rac1 (rac1a)
- ikbkb -> NFKBIA (PPrel; activation)
- ikbkb -> NFKB1
- IFNB1 -> hsa:3454 hsa:3455 (IFNAR1, IFNAR2) (PPrel; activation)
- hsa:3454 hsa:3455 (IFNAR1, IFNAR2) -> stat1a (PPrel; activation)
- LPS(G-) -> CD14
- CD14 -> TLR4 (PPrel; activation)
- TLR4 -> myd88 (PPrel; activation)
- TLR4 -> TICAM2 (PPrel; activation)
- TICAM2 -> ticam1 (PPrel; activation)
- ticam1 -> ripk1l
- ticam1 -> traf3 (PPrel; activation)
- traf3 -> tbk1
- tbk1 -> irf7
- irak4 -> traf6
- traf6 -> map3k7 (PPrel; activation)
- traf6 -> IRF5 (PPrel; activation)
- map3k7 -> chuk
- map3k7 -> hsa:5606 hsa:5608 (map2k6, MAP2K3) (PPrel; activation)
- map3k7 -> zgc:194486 (map2k4b) (PPrel; activation)
- zgc:172250 (map2k2b) -> hsa:5594 hsa:5595 (mapk3, mapk1) (PPrel; activation)
- LOC563727 (map3k8) -> +p (PPrel; activation)
- hsa:1432 hsa:5600 hsa:5603 hsa:6300 (MAPK12 (mapk12a), mapk14a, im:7136778 (mapk13), zgc:86905 (mapk11)) -> hsa:2353 hsa:3725 (jun, fos (fosab)) (PPrel; activation)
- traf6 -> map3k7
- Flagellin -> TLR5a
- TLR5a -> myd88 (PPrel; activation)
- tlr7 (frmpd4) -> myd88 (PPrel; activation)
- myd88 -> irak1 (PPrel; activation)
- myd88 -> irak4
- irak4 -> traf6 (PPrel; activation)
- irak4 -> irak1 (PPrel; activation)
- traf6 -> irf7 (PPrel; activation)
- irak1 -> irf7 (PPrel; activation)
- (anti-viral compounds) -> hsa:51284 hsa:51311 (tlr7 (frmpd4), tlr8a)
- Unmethylated -> tlr9
- tlr9 -> myd88
- chuk -> irf7
- SPP1 -> irf7
- dsRNA -> TLR3
- TLR3 -> ticam1 (PPrel; activation)

Also drawn, without a connecting line: hsa:3592 hsa:3593 (IL12B, IL12A); hsa:3439 hsa:3440 hsa:3441 hsa:3442 hsa:3443 hsa:3444 hsa:3445 hsa:3446 hsa:3447 hsa:3448 hsa:3449 hsa:3451 hsa:3452 (IFNA10, IFNA8, IFNA16, IFNA2, IFNA7, IFNA21, IFNA17, IFNA14, IFNA4, IFNA1, IFNA13, IFNA5, IFNA6); tnfa; TNF; tnfb; IL1B; IL6; tollip; Lepb; tirap; ikbkg; LBP; IL8; CCL5; map3k7ip1 (tab1); MAP3K7IP2 (tab2); LY96; CCL3; CCL4; CD40; TLR5b; CD80; CD86; IKBKE; IFNB1; CXCL10; CXCL9; CXCL11

Genes and proteins (73): ly96, mapk12a, irak1, nfkb1, jun, tlr1, tirap, tlr9, stat1a, irak4, tlr5a, pik3r1, ticam1, mapk14a, traf6, akt2, tollip, pik3cb, pik3cg, traf3, mapk10, pik3r5, chuk, tbk1, akt3a, tab2, il12a, cd40, casp8, spp1, tlr2, frmpd4, ikbke, irf7, map2k4b, il1b, myd88, tlr8a, map3k7, map2k6, irf3, il6, cd86, mapk3, pik3cd, mapk13, mapk8a, ripk1l, irf5, tab1, mapk1, map2k1, fadd, map2k2b, pik3r3b, map3k8, rac1a, pik3r2, map2k7, tlr3, LOC792354, mapk11, rela, ikbkg, nfkb2, ikbkb, fosab, pik3ca, mapk9, lepb, tnfa, tnfb, tlr5b

Diagram labels: Ubiquitin mediated proteolysis; Inflammatory cytokines; Peptidoglycan(G+); (Mycobacteria); Zymosan (Yeast); DNA; IKK; Chemotactic; MyD88-dependent pathway; (Neutrophil, immature DC,; NK cell); Complement and; Lipopolysaccharide; coagulation cascades; MAPK signaling pathway; biosynthesis; Flagellar assembly; Costimulatory molecules; Specific pathway in pDCs; Imidazoquinolin; ssRNA; CpG DNA; MyD88-independent pathway; Cytokine-; Endosome; cytokine receptor; Autocrine / Paracrine; interaction; Jak-STAT signaling pathway
Notes on components:
- LY96: Original kegg element: gene;71;hsa:23643
- MAPK12 (mapk12a): Original kegg element: gene;40;hsa:1432 hsa:5600 hsa:5603 hsa:6300
- irak1: Original kegg element: gene;4;hsa:3654
- NFKB1: Original kegg element: gene;10;hsa:4790 hsa:4791 hsa:5970
- CD80: Original kegg element: gene;69;hsa:941
- jun: Original kegg element: gene;35;hsa:2353 hsa:3725
- IFNA10: Original kegg element: gene;27;hsa:3439 hsa:3440 hsa:3441 hsa:3442 hsa:3443 hsa:3444 hsa:3445 hsa:3446 hsa:3447 hsa:3448 hsa:3449 hsa:3451 hsa:3452
- TLR1: Original kegg element: gene;75;hsa:7096
- tirap: Original kegg element: gene;83;hsa:114609
- tlr9: Original kegg element: gene;78;hsa:54106
- stat1a: Original kegg element: gene;62;hsa:6772
- irak4: Original kegg element: gene;5;hsa:51135
- TLR5a: Original kegg element: gene;72;hsa:7100
- LOC557176 (pik3r1): Original kegg element: gene;55;hsa:23533 hsa:5290 hsa:5291 hsa:5293 hsa:5294 hsa:5295 hsa:5296 hsa:8503
- NFKB1: Original kegg element: gene;14;hsa:4790
- ticam1: Original kegg element: gene;82;hsa:148022
- IFNA8: Original kegg element: gene;27;hsa:3439 hsa:3440 hsa:3441 hsa:3442 hsa:3443 hsa:3444 hsa:3445 hsa:3446 hsa:3447 hsa:3448 hsa:3449 hsa:3451 hsa:3452
- mapk14a: Original kegg element: gene;40;hsa:1432 hsa:5600 hsa:5603 hsa:6300
- traf6: Original kegg element: gene;53;hsa:7189
- akt2: Original kegg element: gene;60;hsa:10000 hsa:207 hsa:208
- CCL5: Original kegg element: gene;58;hsa:6352
- tollip: Original kegg element: gene;81;hsa:54472
- IL12B: Original kegg element: gene;45;hsa:3592 hsa:3593
- wu:fb92a07 (pik3cb): Original kegg element: gene;55;hsa:23533 hsa:5290 hsa:5291 hsa:5293 hsa:5294 hsa:5295 hsa:5296 hsa:8503
- zgc:77033 (pik3cg): Original kegg element: gene;55;hsa:23533 hsa:5290 hsa:5291 hsa:5293 hsa:5294 hsa:5295 hsa:5296 hsa:8503
- IFNA16: Original kegg element: gene;27;hsa:3439 hsa:3440 hsa:3441 hsa:3442 hsa:3443 hsa:3444 hsa:3445 hsa:3446 hsa:3447 hsa:3448 hsa:3449 hsa:3451 hsa:3452
- traf3: Original kegg element: gene;16;hsa:7187
- tlr1: Original kegg element: gene;76;hsa:10333
- mapk10: Original kegg element: gene;50;hsa:5599 hsa:5601 hsa:5602
- LOC100004036 (pik3r5): Original kegg element: gene;55;hsa:23533 hsa:5290 hsa:5291 hsa:5293 hsa:5294 hsa:5295 hsa:5296 hsa:8503
- IFNA2: Original kegg element: gene;27;hsa:3439 hsa:3440 hsa:3441 hsa:3442 hsa:3443 hsa:3444 hsa:3445 hsa:3446 hsa:3447 hsa:3448 hsa:3449 hsa:3451 hsa:3452
- chuk: Original kegg element: gene;2;hsa:1147
- tbk1: Original kegg element: gene;52;hsa:29110
- LOC560549 (akt3a): Original kegg element: gene;60;hsa:10000 hsa:207 hsa:208
- MAP3K7IP2 (tab2): Original kegg element: gene;61;hsa:23118
- NFKBIA: Original kegg element: gene;64;hsa:4792
- IL12A: Original kegg element: gene;45;hsa:3592 hsa:3593
- IFNA7: Original kegg element: gene;27;hsa:3439 hsa:3440 hsa:3441 hsa:3442 hsa:3443 hsa:3444 hsa:3445 hsa:3446 hsa:3447 hsa:3448 hsa:3449 hsa:3451 hsa:3452
- IFNA21: Original kegg element: gene;27;hsa:3439 hsa:3440 hsa:3441 hsa:3442 hsa:3443 hsa:3444 hsa:3445 hsa:3446 hsa:3447 hsa:3448 hsa:3449 hsa:3451 hsa:3452
- traf6: Original kegg element: gene;3;hsa:7189
- TNF: Original kegg element: gene;66;hsa:7124
- CD40: Original kegg element: gene;29;hsa:958
- IFNA17: Original kegg element: gene;27;hsa:3439 hsa:3440 hsa:3441 hsa:3442 hsa:3443 hsa:3444 hsa:3445 hsa:3446 hsa:3447 hsa:3448 hsa:3449 hsa:3451 hsa:3452
- IFNB1: Original kegg element: gene;26;hsa:3456
- casp8: Original kegg element: gene;87;hsa:841
- tirap: Original kegg element: gene;46;hsa:114609
- SPP1: Original kegg element: gene;15;hsa:6696
- CCL3: Original kegg element: gene;44;hsa:6348
- tlr2: Original kegg element: gene;70;hsa:7097
- CXCL10: Original kegg element: gene;25;hsa:3627
- TLR4: Original kegg element: gene;79;hsa:7099
- IFNA14: Original kegg element: gene;27;hsa:3439 hsa:3440 hsa:3441 hsa:3442 hsa:3443 hsa:3444 hsa:3445 hsa:3446 hsa:3447 hsa:3448 hsa:3449 hsa:3451 hsa:3452
- tlr7 (frmpd4): Original kegg element: gene;39;hsa:51284 hsa:51311
- IFNA4: Original kegg element: gene;27;hsa:3439 hsa:3440 hsa:3441 hsa:3442 hsa:3443 hsa:3444 hsa:3445 hsa:3446 hsa:3447 hsa:3448 hsa:3449 hsa:3451 hsa:3452
- IKBKE: Original kegg element: gene;54;hsa:9641
- IFNA1: Original kegg element: gene;27;hsa:3439 hsa:3440 hsa:3441 hsa:3442 hsa:3443 hsa:3444 hsa:3445 hsa:3446 hsa:3447 hsa:3448 hsa:3449 hsa:3451 hsa:3452
- irf7: Original kegg element: gene;20;hsa:3665
- zgc:194486 (map2k4b): Original kegg element: gene;63;hsa:5609 hsa:6416
- IL1B: Original kegg element: gene;51;hsa:3553
- myd88: Original kegg element: gene;6;hsa:4615
- irak1: Original kegg element: gene;41;hsa:3654
- tlr8a: Original kegg element: gene;39;hsa:51284 hsa:51311
- map3k7: Original kegg element: gene;37;hsa:6885
- map2k6: Original kegg element: gene;65;hsa:5606 hsa:5608
- TICAM2: Original kegg element: gene;80;hsa:353376
- irf3: Original kegg element: gene;67;hsa:3661
- chuk: Original kegg element: gene;42;hsa:1147
- IL6: Original kegg element: gene;57;hsa:3569
- CD86: Original kegg element: gene;28;hsa:942
- mapk3: Original kegg element: gene;11;hsa:5594 hsa:5595
- irak4: Original kegg element: gene;86;hsa:51135
- pik3cd: Original kegg element: gene;55;hsa:23533 hsa:5290 hsa:5291 hsa:5293 hsa:5294 hsa:5295 hsa:5296 hsa:8503
- im:7136778 (mapk13): Original kegg element: gene;40;hsa:1432 hsa:5600 hsa:5603 hsa:6300
- IFNA13: Original kegg element: gene;27;hsa:3439 hsa:3440 hsa:3441 hsa:3442 hsa:3443 hsa:3444 hsa:3445 hsa:3446 hsa:3447 hsa:3448 hsa:3449 hsa:3451 hsa:3452
- CD14: Original kegg element: gene;84;hsa:929
- IFNB1: Original kegg element: gene;1;hsa:3456
- IFNAR1: Original kegg element: gene;49;hsa:3454 hsa:3455
- myd88: Original kegg element: gene;8;hsa:4615
- zgc:172209 (mapk8a): Original kegg element: gene;50;hsa:5599 hsa:5601 hsa:5602
- ripk1l: Original kegg element: gene;17;hsa:8737
- LBP: Original kegg element: gene;77;hsa:3929
- myd88: Original kegg element: gene;7;hsa:4615
- IRF5: Original kegg element: gene;21;hsa:3663
- map3k7ip1 (tab1): Original kegg element: gene;59;hsa:10454
- IL8: Original kegg element: gene;43;hsa:3576
- mapk1: Original kegg element: gene;11;hsa:5594 hsa:5595
- map2k1: Original kegg element: gene;12;hsa:5604 hsa:5605
- fadd: Original kegg element: gene;56;hsa:8772
- zgc:172250 (map2k2b): Original kegg element: gene;12;hsa:5604 hsa:5605
- IFNAR2: Original kegg element: gene;49;hsa:3454 hsa:3455
- traf6: Original kegg element: gene;9;hsa:7189
- IFNA5: Original kegg element: gene;27;hsa:3439 hsa:3440 hsa:3441 hsa:3442 hsa:3443 hsa:3444 hsa:3445 hsa:3446 hsa:3447 hsa:3448 hsa:3449 hsa:3451 hsa:3452
- pik3r3 (pik3r3b): Original kegg element: gene;55;hsa:23533 hsa:5290 hsa:5291 hsa:5293 hsa:5294 hsa:5295 hsa:5296 hsa:8503
- myd88: Original kegg element: gene;47;hsa:4615
- LOC563727 (map3k8): Original kegg element: gene;13;hsa:1326
- rac1 (rac1a): Original kegg element: gene;48;hsa:5879
- tlr2: Original kegg element: gene;74;hsa:7097
- pik3r2: Original kegg element: gene;55;hsa:23533 hsa:5290 hsa:5291 hsa:5293 hsa:5294 hsa:5295 hsa:5296 hsa:8503
- LOC560913 (map2k7): Original kegg element: gene;63;hsa:5609 hsa:6416
- CXCL9: Original kegg element: gene;24;hsa:4283
- TLR3: Original kegg element: gene;73;hsa:7098
- IFNA6: Original kegg element: gene;27;hsa:3439 hsa:3440 hsa:3441 hsa:3442 hsa:3443 hsa:3444 hsa:3445 hsa:3446 hsa:3447 hsa:3448 hsa:3449 hsa:3451 hsa:3452
- LOC792354: Original kegg element: gene;60;hsa:10000 hsa:207 hsa:208
- zgc:86905 (mapk11): Original kegg element: gene;40;hsa:1432 hsa:5600 hsa:5603 hsa:6300
- MAP2K3: Original kegg element: gene;65;hsa:5606 hsa:5608
- rela: Original kegg element: gene;10;hsa:4790 hsa:4791 hsa:5970
- CCL4: Original kegg element: gene;38;hsa:6351
- ikbkg: Original kegg element: gene;85;hsa:8517
- nfkb2: Original kegg element: gene;10;hsa:4790 hsa:4791 hsa:5970
- ikbkb: Original kegg element: gene;36;hsa:3551
- fos (fosab): Original kegg element: gene;35;hsa:2353 hsa:3725
- LOC561737 (pik3ca): Original kegg element: gene;55;hsa:23533 hsa:5290 hsa:5291 hsa:5293 hsa:5294 hsa:5295 hsa:5296 hsa:8503
- CXCL11: Original kegg element: gene;23;hsa:6373
- LOC100149273 (mapk9): Original kegg element: gene;50;hsa:5599 hsa:5601 hsa:5602
- Lepb: Original kegg element: gene;57;hsa:3569
- TLR5b: Original kegg element: gene;72;hsa:7100